MNXR155025: Release of S-carboxy ibuprofen glucuronide into hepatic vein

Reaction: S-carboxy ibuprofen glucuronide (MNXM1092644) [side 1] = S-carboxy ibuprofen glucuronide (MNXM1092644) [side 2]
Mass and charge balanced. Transport between compartments.
Compounds:
- S-carboxy ibuprofen glucuronide (MNXM1092644; biggM:caribupglu__S)

The same reaction in each source database:
- BiGG CARBIBUP_SGLUthv (Release of S-carboxy ibuprofen glucuronide into hepatic vein): S-carboxy ibuprofen glucuronide [extracellular] = S-carboxy ibuprofen glucuronide [cytosol]
- BiGG CARIBUPGLU_Sitr (CARIBUPGLU Sitr): S-carboxy ibuprofen glucuronide [endoplasmic reticulum] = S-carboxy ibuprofen glucuronide [cytosol]
- BiGG EX_caribupglu__S_e (Exchange reaction for S-carboxy ibuprofen glucuronide in hepatic vein): S-carboxy ibuprofen glucuronide [model boundary] = S-carboxy ibuprofen glucuronide [extracellular]
